Reaction: 3-deoxy-D-manno-octulosonate (MNXM734869) + LPS (MNXM738758) = 3-deoxyoctulosonyllipopolysaccharide (MNXM8109) + H2O (WATER)
Not balanced or not checked.

The same reaction in each source database:
- ModelSEED: H2O + 3-Deoxyoctulosonyl-lipopolysaccharide = KDO + LPS

Names: R06054; 3-deoxyoctulosonase
EC numbers: 3.2.1.144 (3-deoxyoctulosonase)
Source identifiers: ModelSEED rxn07021
MetaNetX MNXR149425
